Ralgapa1 (MGI:MGI:1931050)
Organism: Mus musculus
Type: Gene Ontology causal activity model

Annotated activities:
- Ralgapa1 has GTPase activator activity [sequence alignment: PMID 12200424]
- Ralgapa1 acts causally upstream of, negative effect (-) obsolete negative regulation of DNA-binding transcription factor activity (input Tcf3) [direct assay: PMID 12200424]
- Ralgapa1 has protein binding; input Nkiras1 [physical interaction: PMID 25220458]
- Ralgapa1 has protein binding; input Tcf3 [physical interaction: PMID 12200424]
- Ralgapa1 has protein binding; input Nkiras2 [physical interaction: PMID 25220458]
Other statements:
- Ralgapa1 (located in cytoplasm) [direct assay: PMID 12200424]
- Ralgapa1 (located in nucleus) [direct assay: PMID 12200424]